MNXR101114: Gamma-linolenic acid exchange

Reaction: (6Z,9Z,12Z)-octadecatrienoate (MNXM3995) [side 1] = (6Z,9Z,12Z)-octadecatrienoate (MNXM3995) [side 2]
Mass and charge balanced. Transport between compartments.
Compounds:
- (6Z,9Z,12Z)-octadecatrienoate (MNXM3995; chebi:32391), C18H29O2, charge -1, SMILES CCCCC/C=C\C/C=C\C/C=C\CCCCC(=O)[O-]

The same reaction in each source database:
- BiGG EX_lnlncg_e (Gamma-linolenic acid exchange): Gamma-linolenic acid [model boundary] = Gamma-linolenic acid [extracellular]
- BiGG LNLNCGt (Fatty acid transport via diffusion): Gamma-linolenic acid [cytosol] = Gamma-linolenic acid [extracellular]
- BiGG r1298 (Vesicular transport): Gamma-linolenic acid [endoplasmic reticulum] = Gamma-linolenic acid [lysosome]
- BiGG r1299 (Vesicular transport): Gamma-linolenic acid [lysosome] = Gamma-linolenic acid [cytosol]
- VMH LNLNCGt: gamma-linolenate [extracellular] => gamma-linolenate [cytosol]
- VMH r1298: gamma-linolenate [lysosome] => gamma-linolenate [endoplasmic reticulum]
- VMH r1299: gamma-linolenate [cytosol] => gamma-linolenate [lysosome]
